RHEA:86303: (S)-malate + GTP + CoA = (S)-malyl-CoA + GDP + phosphate

Left side:
- (S)-malate [(S)-malate(2−)]: CHEBI:15589; formula C4H4O5, charge -2; SMILES O=C([O-])C[C@H](O)C(=O)[O-]
- GTP [GTP(4−)]: CHEBI:37565; formula C10H12N5O14P3, charge -4; SMILES Nc1nc2c(ncn2[C@@H]2O[C@H](COP(=O)([O-])OP(=O)([O-])OP(=O)([O-])[O-])[C@@H](O)[C@H]2O)c(=O)[nH]1
- CoA [coenzyme A(4−)]: CHEBI:57287; formula C21H32N7O16P3S, charge -4; SMILES CC(C)(COP(=O)([O-])OP(=O)([O-])OC[C@H]1O[C@@H](n2cnc3c(N)ncnc32)[C@H](O)[C@@H]1OP(=O)([O-])[O-])[C@@H](O)C(=O)NCCC(=O)NCCS
Right side:
- (S)-malyl-CoA [(3S)-3-carboxy-3-hydroxypropanoyl-CoA(5−)]: CHEBI:57317; formula C25H35N7O20P3S, charge -5; SMILES CC(C)(COP(=O)([O-])OP(=O)([O-])OC[C@H]1O[C@@H](n2cnc3c(N)ncnc32)[C@H](O)[C@@H]1OP(=O)([O-])[O-])[C@@H](O)C(=O)NCCC(=O)NCCSC(=O)C[C@H](O)C(=O)[O-]
- GDP [GDP(3−)]: CHEBI:58189; formula C10H12N5O11P2, charge -3; SMILES Nc1nc2c(ncn2[C@@H]2O[C@H](COP(=O)([O-])OP(=O)([O-])[O-])[C@@H](O)[C@H]2O)c(=O)[nH]1
- phosphate [hydrogenphosphate]: CHEBI:43474; formula HO4P, charge -2; SMILES O=P([O-])([O-])O
Reaction SMILES (left to right): O=C([O-])C[C@H](O)C(=O)[O-].NC1=NC2=C(N=CN2[C@@H]2O[C@H](COP(=O)([O-])OP(=O)([O-])OP(=O)([O-])[O-])[C@@H](O)[C@H]2O)C(=O)N1.CC(C)(COP(=O)([O-])OP(=O)([O-])OC[C@H]1O[C@@H](N2C=NC3=C2N=CN=C3N)[C@H](O)[C@@H]1OP(=O)([O-])[O-])[C@@H](O)C(=O)NCCC(=O)NCCS>>CC(C)(COP(=O)([O-])OP(=O)([O-])OC[C@H]1O[C@@H](N2C=NC3=C2N=CN=C3N)[C@H](O)[C@@H]1OP(=O)([O-])[O-])[C@@H](O)C(=O)NCCC(=O)NCCSC(=O)C[C@H](O)C(=O)[O-].NC1=NC2=C(N=CN2[C@@H]2O[C@H](COP(=O)([O-])OP(=O)([O-])[O-])[C@@H](O)[C@H]2O)C(=O)N1.O=P([O-])([O-])O
Status: approved, chemically balanced.

Literature: PMID:40108300
